Possible Homo sapiens genes, matched automatically to the figure's text: TRIM25, TBK1, RIGI, IRF3, MAVS, TLR3, TLR7, TLR9, TRAF3, TLR8, IRF7, TNF, MYD88, IRAK4
Possible Mus musculus genes, matched automatically to the figure's text: Trim25, Tbk1, Rigi, Irf3, Mavs, Tlr3, Tlr7, Tlr9, Traf3, Tlr8, Irf7, Tnf, Myd88, Irak4

Caption: Antagonism of interferon induction by Paramyxoviriade. Once activated, MDA5 and RIG-I proteins undergo large conformational changes leading to the interaction with the mitochondrial associated signaling protein (MAVS also known as IPS-, VISA, or CARDIF) through their caspase activation and recruitment domains (CARDs), which in turn leads to activation of a kinase complex composed in part of TBK-1 and IKK-ε that phosphorylates a latent cytoplasmic transcription factor interferon regulatory factor-3 (IRF-3). After homo-dimerization, IRF-3 translocates to the nucleus where it associates with nuclear factor κB (NF-κB) and activates transcription factor 2 (ATF2/c-jun) to drive IFN gene transcription. TLRs sensors activate distinct pathways, but converge with RLR, in phosphorylating IRF-3 or IRF-7, as well as nuclear factor κB (NF-κB), causing their translocation into the nucleus to activate the transcription of early type I IFNs (IFNβ and IFNα). Most of the paramyxoviruses are able to neutralize the IFN induction pathway by targeting most of the transcription factors involved in it. Most of V proteins from paramyxovirus are represented in red, interacting with IFN induction transcription factors represented in light gray, while the viruses are represented in green with yellow or black spikes. LPMV V: La Piedad Michoacán Mexico Virus V protein, MPRV V: Mapuera virus V protein, MuV V: Mumps virus V protein, PIV5 V: Parainfluenza virus 5 V protein, HPIV2-V: Human Parainfluenza virus 2 V protein, NDV-V: Newcastle disease virus V protein, MeV V: Measles virus V protein, CDV V: Canine distemper virus V protein, HeV V: Hendra virus V protein, NiV V: Nipah virus V protein, SeV V: Sendai virus V protein. Most C proteins from paramyxovirus are represented in orange, interacting with IFN induction transcription factors represented in light gray. MeV C: Measles virus C protein, NiV C: Nipah virus C protein, SeV C: Sendai virus C protein, bPIV3 C: bovine parainfluenza virus 1 C protein, HPIV1 C: human parainfluenza virus1 C protein, RPV C: Rinderpest virus C protein. NiV M: Nipah Virus M protein is represented in pink, interacting with TRIM6 IFN induction transcription factor represented in light gray. NiV W: Nipah Virus M protein is represented in violet, interacting with IRF3 activated transcription factor represented in light gray.
Paper: Type I and Type II Interferon Antagonism Strategies Used by Paramyxoviridae: Previous and New Discoveries, in Comparison. Giuseppe Pisanelli, et al. Viruses. 2022 May;14(5):1107. PMC9145045, F2
Pathway figure: Type I and Type II Interferon Antagonism Strategies Used by Paramyxoviridae: Previous and New Discoveries, in Comparison
